TRNA modification in Escherichia coli (strain K12)

Class: tRNA modification

Member: tRNA-cytidine(32) 2-sulfurtransferase, gene ttcA (b1344), UniProt P76055, EC 2.8.1.-
  cytidine(32) in tRNA + S-sulfanyl-L-cysteinyl-[cysteine desulfurase] + AH2 + ATP => 2-thiocytidine(32) in tRNA + L-cysteinyl-[cysteine desulfurase] + A + AMP + diphosphate + H(+) [RHEA:57048] PMID:24914049, PMID:14729701
  Cofactors: [4Fe-4S] cluster, Mg(2+)
  Location: Cytoplasm
  Evidence for the pathway: experimental (PMID:14729701)
Member: Sulfur carrier protein TusA, gene tusA (b3470), UniProt P0A890
  Location: Cytoplasm
  Function: Sulfur carrier protein involved in sulfur trafficking in the cell. Part of a sulfur-relay system required for 2-thiolation during synthesis of 2-thiouridine of the modified wobble base 5-methylaminomethyl-2-thiouridine (mnm(5)s(2)U) in tRNA (PubMed:16387657). Interacts with IscS and stimulates its cysteine desulfurase activity (PubMed:16387657, PubMed:23281480). Accepts an activated sulfur from IscS, which is then transferred to TusD, and thus determines the direction of sulfur flow from IscS to 2-thiouridine formation (PubMed:16387657). Also appears to be involved in sulfur transfer for the biosynthesis of molybdopterin (PubMed:23281480). Seems to affect the stability of sigma-S, particularly during the logarithmic growth phase (PubMed:9555915).
  Evidence for the pathway: experimental (PMID:16387657)
